MNXR94859: 3-Carboxy-4-methyl-2-oxopentanoate transport, chloroplast

Reaction: (2S)-2-isopropyl-3-oxosuccinate (MNXM1602) [side 1] = (2S)-2-isopropyl-3-oxosuccinate (MNXM1602) [side 2]
Mass and charge balanced. Transport between compartments.
Compounds:
- (2S)-2-isopropyl-3-oxosuccinate (MNXM1602; chebi:17214), C7H8O5, charge -2, SMILES CC(C)[C@H](C(=O)[O-])C(=O)C(=O)[O-]

The same reaction in each source database:
- BiGG 3C4MOPt_h (3-Carboxy-4-methyl-2-oxopentanoate transport, chloroplast): 3-Carboxy-4-methyl-2-oxopentanoate [chloroplast] = 3-Carboxy-4-methyl-2-oxopentanoate [cytosol]
- BiGG 3C4MOPtm (3 Carboxy 4 methyl 2 oxopentanoate transport diffusion mitochondrial): 3-Carboxy-4-methyl-2-oxopentanoate [mitochondrion] = 3-Carboxy-4-methyl-2-oxopentanoate [cytosol]
- ModelSEED rxn09800 (3-Carboxy-4-methyl-2-oxopentanoate transport, diffusion, mitochondrial; 3-Carboxy-4-methyl-2-oxopentanoate transport, diffusion; 3C4MOPtm): 2-isopropyl-3-oxosuccinate [inside] = 2-isopropyl-3-oxosuccinate [outside]
- VMH 3DHCHOLtex: 3-Dehydrocholate [extracellular] => 3-Dehydrocholate [periplasm]
